# METTL2B
Organism: Homo sapiens
Identifier: Q6P1Q9
Protein name: tRNA N(3)-cytidine methyltransferase METTL2B

Regulation collected from pathway and interaction resources:
AR (Androgen receptor) regulates transcription of METTL2B [HTRIdb; PMID 20610535]
E2F6 (Transcription factor E2F6) induces transcription of METTL2B [ARACNe-GTEx, ENCODE-proximal, HTRI, HTRIdb, DoRothEA confidence D; PMID 12909625]

Intercellular roles and location: intracellular